Pathway figure: Example of non-mitotic functions of Plk1: effects on the mTOR pathway
Paper: Discovery and development of the Polo-like kinase inhibitor volasertib in cancer therapy. B T Gjertsen, et al. Leukemia. 2015 Jan;29(1):11-19. PMC4335352, F5
Possible Homo sapiens genes, matched automatically to the figure's text: PDK1, ULK1, TSC1, TSC2, RHEB, RPS6, EIF4B, EIF4E, BRAF

Caption: Example of non-mitotic functions of Plk1: effects on the mTOR pathway. Reproduced from Oppermann et al. with kind permission from the American Society for Biochemistry and Molecular Biology.
